# (Gal)1 (GlcNAc)10 (Man)5 (Asn)1
KEGG glycan G03692

Properties:
  Mass: 3004.8 (Asn)
  Composition: (Gal)1 (GlcNAc)10 (Man)5 (Asn)1

Cross-references:
  CCSD
  GlyTouCan: G55601HX
  JCGGDB: JCGG-STR006426
